Pathway figure: Exploring the role of mTOR pathway in aging and age-related disorders
Paper: Exploring the role of mTOR pathway in aging and age-related disorders. Komal Raghuvanshi, et al. EXCLI J. 2025;24(NA). PMC12419451, F3
Candidate Homo sapiens genes, from OCR of the figure and alias matching: DDIT4, RHEB, TSC2, TSC1, TTI1, MLST8, MTOR, DEPTOR, ULK1

Caption: Diagrammatic depiction of the mTORC1 signaling route: Growth factors, amino acids, glucose, and glutamine from the extracellular environment all interact with cell membrane through specific receptors present on them, these factors directly or indirectly activate the mTORC1. When glucose levels are abundant, it leads rise in the production of ATP (adenosine triphosphate). Increased ATP levels inform mTORC1 that enough energy is available for protein synthesis and cell growth. Glucose indirectly influences mTORC1 through insulin. When blood glucose levels rise, the pancreas releases insulin, triggering the PI3K-Akt pathway, which then influences mTORC1.When growth factors adhere to their receptors, a chain of signaling events is initiated that activates ERK1/2 (Extracellular Signal-Regulated Kinase 1/2), RSK1 (p90 Ribosomal S6 Kinase 1), and PI3K (phosphoinositide 3-kinase) triggering a signaling cascade. This process results in the activation of Akt (Protein Kinase B). Akt phosphorylates and blocks PRAS40 (a 40 kDa proline-rich Akt substrate). As a result of this action, PRAS40 detaches from mTORC1 and reduces its ability to inhibit mTORC1 activity. ERK1/2 and RSK1-mediated phosphorylation of the tuberous sclerosis complex (TSC2) can inhibit the TSC1-TSC2 complex's suppressive effect on mTORC1, thereby promoting mTORC1 activation. DDIT4 released or activated in response to hypoxia. DDIT4 (DNA damage-inducible transcript 4) inhibit TSC1-TSC2 complexes, resulting in the activation of mTORC1. When amino acids enter the cell, they activate heterodimeric complexes composed of RagA/B paired with GTP and RagC/D paired with GDP. On the lysosomal surface, Rag GTPases interact with another protein called Rheb (Ras homolog enriched in brain). this process results in the activation of Rheb, which subsequently activates mTORC1. Once activated, mTORC1 triggers key signaling molecules like S6K1 (Ribosomal S6 kinase 1), 4E-BP1 (Eukaryotic translation initiation factor 4E (eIF4E)-binding protein 1), ULK1 (Unc-51-like autophagy-activating kinases 1), PPAR-γ (Peroxisome proliferator-activated receptor gamma), and SREBP-1 (Sterol Regulatory Element-binding Protein-1)
